MNXR114018: kanosamine-6-phosphate:2-oxoglutarate aminotransferase

Reaction: 2-oxoglutarate + Kanosamine 6-phosphate = 3-dehydro-D-glucose 6-phosphate + H(+) + L-glutamate
Mass and charge balanced.
Compounds:
- 2-oxoglutarate (MNXM1368744; chebi:16810), C5H4O5, charge -2, SMILES O=C([O-])CCC(=O)C(=O)[O-]
- Kanosamine 6-phosphate (MNXM5802; sabiorkM:14247), C6H14NO8P, charge 0, SMILES N[C@@H]1[C@@H](O)[C@H](O)O[C@H](COP(=O)(O)O)[C@H]1O
- 3-dehydro-D-glucose 6-phosphate (MNXM145737; chebi:75052), C6H9O9P, charge -2, SMILES O=C1[C@@H](O)C(O)O[C@H](COP(=O)([O-])[O-])[C@H]1O
- H(+) (MNXM1; mnx:PROTON), H, charge 1, SMILES [H+]
- L-glutamate (MNXM741173; chebi:29985), C5H8NO4, charge -1, SMILES [NH3+][C@@H](CCC(=O)[O-])C(=O)[O-]
EC numbers: 2.6.1.104 (3-dehydro-glucose-6-phosphate--glutamate transaminase)

The same reaction in each source database:
- KEGG R10698 (kanosamine-6-phosphate:2-oxoglutarate aminotransferase): Kanosamine 6-phosphate + 2-Oxoglutarate <=> 3-Dehydro-D-glucose 6-phosphate + L-Glutamate
- MetaCyc RXN8J2-137: D-kanosamine 6-phosphate + 2-oxoglutarate <=> 3-dehydro-D-glucose 6-phosphate + L-glutamate
- Rhea 37551: 3-dehydro-D-glucose 6-phosphate + L-glutamate = D-kanosamine 6-phosphate + 2-oxoglutarate
- ModelSEED rxn40438 (kanosamine-6-phosphate:2-oxoglutarate aminotransferase): 2-Oxoglutarate + Kanosamine 6-phosphate = L-Glutamate + 3-Dehydro-D-glucose 6-phosphate
